Equation: deacetylisoipecoside + H2O = secologanin + dopamine
Left side:
- deacetylisoipecoside [deacetylisoipecoside(1+)]: CHEBI:58091; formula C25H34NO11, charge 1; SMILES C=C[C@H]1[C@H](O[C@@H]2O[C@H](CO)[C@@H](O)[C@H](O)[C@H]2O)OC=C(C(=O)OC)[C@H]1C[C@@H]1[NH2+]CCc2cc(O)c(O)cc21
- H2O [water]: CHEBI:15377; formula H2O, charge 0; SMILES O
Right side:
- secologanin [(−)-secologanin]: CHEBI:18002; formula C17H24O10, charge 0; SMILES C=C[C@H]1[C@H](O[C@@H]2O[C@H](CO)[C@@H](O)[C@H](O)[C@H]2O)OC=C(C(=O)OC)[C@H]1CC=O
- dopamine [dopaminium(1+)]: CHEBI:59905; formula C8H12NO2, charge 1; SMILES [NH3+]CCc1ccc(O)c(O)c1
Reaction SMILES (left to right): [H][C@]1(C=C)[C@H](O[C@@H]2O[C@H](CO)[C@@H](O)[C@H](O)[C@H]2O)OC=C(C(=O)OC)[C@@]1([H])C[C@]1([H])[NH2+]CCC2=C1C=C(O)C(O)=C2.[H]O[H]>>C=C[C@H]1[C@H](O[C@@H]2O[C@H](CO)[C@@H](O)[C@H](O)[C@H]2O)OC=C(C(=O)OC)[C@H]1CC=O.[NH3+]CCC1=CC=C(O)C(O)=C1
Status: approved, chemically balanced.

Enzyme classification: EC 3.5.99.15, deacetylisoipecoside synthase
Gene Ontology function: GO:0050556 deacetylisoipecoside synthase activity
Cross-references: MetaCyc 4.3.3.3-RXN; KEGG R05750
Comment: Published in: DeEknamkul, W., Ounaroon, A., Tanahashi, T., Kutchan, T. and Zenk, M.H. Enzymatic condensation of dopamine and secologanin by cell-free extracts of Alangium lamarckii. Phytochemistry 45 (1997) 477–484.
Rhea entry RHEA:21756.
